Imetelstat
KEGG drug group DG03283

[Members]
* D09629  Imetelstat (USAN/INN)
* D09630  Imetelstat sodium (USAN)  <US>

[Comment]
* ATC code: L01XX80
